Reaction: D-ribulose (MNXM1371690) + H(+) (MNXM1) + NADPH (MNXM738702) = ribitol (MNXM1820) + NADP(+) (MNXM5)
Mass and charge balanced.
Compounds:
- D-ribulose (MNXM1371690; chebi:17173), C5H10O5, charge 0, SMILES O=C(CO)[C@H](O)[C@H](O)CO
- H(+) (MNXM1; mnx:PROTON), H, charge 1, SMILES [H+]
- NADPH (MNXM738702; chebi:57783), C21H26N7O17P3, charge -4, SMILES NC(=O)C1=CN([C@@H]2O[C@H](COP(=O)([O-])OP(=O)([O-])OC[C@H]3O[C@@H](N4C=NC5=C4N=CN=C5N)[C@H](OP(=O)([O-])[O-])[C@@H]3O)[C@@H](O)[C@H]2O)C=CC1
- ribitol (MNXM1820; chebi:15963), C5H12O5, charge 0, SMILES OC[C@@H](O)[C@@H](O)[C@@H](O)CO
- NADP(+) (MNXM5; chebi:58349), C21H25N7O17P3, charge -3, SMILES NC(=O)C1=CC=C[N+]([C@@H]2O[C@H](COP(=O)([O-])OP(=O)([O-])OC[C@H]3O[C@@H](N4C=NC5=C4N=CN=C5N)[C@H](OP(=O)([O-])[O-])[C@@H]3O)[C@@H](O)[C@H]2O)=C1

The same reaction in each source database:
- SABIO-RK: H+ + NADPH + D-Ribulose = NADP+ + Ribitol

Names: L-xylulose reductase; ribitol-5-phosphate 2-dehydrogenase (NADP(+))
EC numbers: 1.1.1; 1.1.1.10 (L-xylulose reductase); 1.1.1.405 (ribitol-5-phosphate 2-dehydrogenase (NADP(+)))
Source identifiers: SABIO-RK 8027
MetaNetX MNXR133635
